Organism: Pediococcus pentosaceus ATCC 25745
Source: RegPrecise 3
Regulator type: Transcription factor
Regulation mode: repressor
Size: 5 genes in 3 operons
Method: comparative genomics reconstruction; positions are relative to the first gene's start codon

Regulated operons:
Operon pncB-nadE
  Site: ATGATAAAATTAAAACAA at -68 (score 4.4)
  pncB (PEPE_1525): Nicotinate phosphoribosyltransferase (EC 2.4.2.11)
  nadE (PEPE_1524): NAD synthetase (EC 6.3.1.5)
Operon PEPE_0555-PEPE_0556
  Site: TTATGAAAATATTCACAA at -109 (score 5.4)
  PEPE_0555: hypothetical protein
  PEPE_0556: cell surface protein precursor
Operon PEPE_1047
  Site: TTATGAAAAAAATAACAA at -2 (score 5.3)
  PEPE_1047: Putative NAD(P)H-quinone dehydrogenase

Regulon: Rex regulon
Biological process: Energy metabolism
Effector: NADH
Regulator family: Rex
Regulator locus tag: PEPE_1470
Regulog: Rex - Lactobacillaceae
